TRAF5: innate immunity interactions
Curated in InnateDB. Organism: Homo sapiens.

- CAMLG interacts with TRAF5 (physical association). anti bait coimmunoprecipitation, B cell, B-lymphoma cell line, PMID 20676093
- Complex of 3 interactors (physical association). anti tag coimmunoprecipitation, epithelial cell, embryonic kidney cell line, PMID 20161788
- Complex of 3 interactors (physical association). pull down, epithelial cell, ovary, PMID 9718306
- Complex of 5 interactors (physical association). anti tag coimmunoprecipitation, epithelial cell, embryonic kidney cell line, PMID 21903422
- LTBR interacts with TRAF5 (physical association). pull down, embryonic kidney cell line, PMID 14517219
- MAP3K11 interacts with TRAF5 (physical association). anti tag coimmunoprecipitation, epithelial cell, embryonic kidney cell line, PMID 19918265
- MAP3K7 physically interacts with TRAF5 (physical interaction). anti tag coimmunoprecipitation, kidney cell line, PMID 17384642
- MAVS physically interacts with TRAF5 (physical interaction). two hybrid, PMID 20161788
- RIPK4 physically interacts with TRAF5 (physical interaction; RIPK4 as enzyme). anti tag coimmunoprecipitation, kidney cell line, PMID 12446564
- TNFRSF11A interacts with TRAF5 (physical association). anti tag coimmunoprecipitation, kidney cell line, PMID 9685412; affinity chromatography technology, PMID 9774460
- TNFRSF13B interacts with TRAF5 (physical association). pull down, B cell, B-lymphoma cell line, PMID 20676093; affinity chromatography technology, PMID 10880535; affinity chromatography technology, PMID 20676093
- TNFRSF9 physically interacts with TRAF5 (physical interaction). anti tag coimmunoprecipitation, kidney cell line, PMID 15941918
- TRAF5 interacts with CD40 (physical association). coimmunoprecipitation, blood vessel endothelial cell, saphenous vein, PMID 17332487; pull down, B cell, B-lymphoma cell line, PMID 20676093; affinity chromatography technology, PMID 12220533; affinity chromatography technology, PMID 11562359; affinity chromatography technology, PMID 21041727; affinity chromatography technology, PMID 20676093
- TRAF5 interacts with IL6ST (physical association). coimmunoprecipitation, epithelial cell, embryonic kidney cell line, PMID 24681564
- TRAF5 interacts with TNFRSF17 (physical association). pull down, B cell, B-lymphoma cell line, PMID 20676093; affinity chromatography technology, PMID 20676093
- TRAF5 physically interacts with TNFRSF4 (physical interaction). anti tag coimmunoprecipitation, kidney cell line, PMID 15941918; pull down, PMID 9488716
- TRAF5 physically interacts with TNFRSF8 (physical interaction). anti tag coimmunoprecipitation, kidney cell line, PMID 11971184; pull down, PMID 8999898; pull down, PMID 9511754
- TRAF5 physically interacts with TRAF3 (physical interaction). fluorescent resonance energy transfer, epithelial cell, cervical cancer cell line, PMID 15383523; anti tag coimmunoprecipitation, epithelial cell, ovary, PMID 9718306; two hybrid, PMID 20161788
- TRAF5 physically interacts with TRAF5 (physical interaction). fluorescent resonance energy transfer, epithelial cell, cervical cancer cell line, PMID 15383523; anti tag coimmunoprecipitation, epithelial cell, ovary, PMID 9718306; two hybrid, PMID 22493164
- TRAF5 physically interacts with Tnfrsf12a (physical interaction). two hybrid, PMID 12529173
- TRAF6 interacts with TRAF5 (physical association). anti tag coimmunoprecipitation, epithelial cell, ovary, PMID 9718306; two hybrid, PMID 21516116